Complex: Ubiquitin E3 ligase (GLMN, FBXW8, SKP1A, RBX1)
Species: Homo sapiens
Database: CORUM
Description: Ubiquitin E3 ligases covalently attach ubiquitin to a lysine residue on a target protein. Polyubiquitination marks proteins for degradation by the proteasome. Experiments suggest that ubiquitin E3 ligase (containing GLMN, FBXW8, SKP1A and RBX1) plays an important role in vascular morphogenesis.
Functions: vasculogenesis; ubiquitin-dependent protein catabolic process; protein ubiquitination; proteasome-mediated ubiquitin-dependent protein catabolic process
Purification: coimmunoprecipitation
Reference: PMID 12904573

Subunits (4):
- RBX1 (ring-box 1): E3 ubiquitin-protein ligase RBX1
- FBXW8 (F-box and WD repeat domain containing 8): F-box/WD repeat-containing protein 8
- GLMN (glomulin): Glomulin
- SKP1 (S-phase kinase associated protein 1): S-phase kinase-associated protein 1
